Pathway figure: Improving Treatment Options for Primary Hyperoxaluria
Paper: Improving Treatment Options for Primary Hyperoxaluria. Bernd Hoppe, et al. Drugs. 2022;82(10):1077-1094. PMC9329168, F1
Possible Homo sapiens genes, matched automatically to the figure's text: GRHPR, AGT, DAO, LDHA

Caption: Glyoxylate metabolic pathway in the liver (modified from Martin-Higueras et al. []). The enzymatic deficits responsible for the three known types of primary hyperoxaluria are shown (I, II, and III). Oxalate is then secreted out of the liver, to be excreted by the kidneys. High levels of oxalate in the kidneys and urine lead to formation of calcium oxalate (CaOx) in the renal tissue and tubular system, causing urolithiasis (upper image) and/or nephrocalcinosis (lower image), which can be detected by ultrasound imaging procedures. 1P5CDH Δ1-pyrroline-5-carboxylate dehydrogenase, AGT alanine:glyoxylate aminotransferase, AspAT aspartate aminotransferase, DAO D-aminoacid oxidase, GO glycolate oxidase, GRHPR glyoxylate reductase/hydropyruvate reductase, HOGA 4-hydroxy-2- oxoglutarate aldolase 1, HYPDH hydroxyproline dehydrogenase, LDH L-lactate dehydrogenase
